ModelSEED model template for Gram-positive bacteria, version 7. Each reaction is followed by the functional roles that bring it into a model.

H+ + Pretyrosine => H2O + CO2 + L-Phenylalanine (rxn00490; conditional)
  requires: Cyclohexadienyl dehydratase (EC 4.2.1.51)(EC 4.2.1.91) OR Arogenate dehydratase (EC 4.2.1.91)
H2O + NAD + L-Phenylalanine <=> NADH + NH3 + H+ + Phenylpyruvate (rxn00487; conditional)
Pyruvate + L-Phenylalanine <=> L-Alanine + Phenylpyruvate (rxn00491; conditional)
2-Oxoglutarate + L-Phenylalanine <=> L-Glutamate + Phenylpyruvate (rxn00493; conditional)
  requires: Aspartate aminotransferase (EC 2.6.1.1) OR Biosynthetic Aromatic amino acid aminotransferase alpha (EC 2.6.1.57) OR Aromatic amino acid aminotransferase gamma (EC 2.6.1.57) OR Periplasmic aromatic amino acid aminotransferase beta precursor (EC 2.6.1.57) OR Biosynthetic Aromatic amino acid aminotransferase beta (EC 2.6.1.57) OR Aromatic-amino-acid aminotransferase (EC 2.6.1.57) OR Histidinol-phosphate aminotransferase (EC 2.6.1.9) OR Biosynthetic Aromatic amino acid aminotransferase alpha (EC 2.6.1.57) @ Aspartate aminotransferase (EC 2.6.1.1) OR Biosynthetic Aromatic amino acid aminotransferase alpha (EC 2.6.1.57) @ Aromatic-amino-acid aminotransferase (EC 2.6.1.57) @ Aspartate aminotransferase (EC 2.6.1.1) OR Aspartate/tyrosine/aromatic aminotransferase OR Histidinol-phosphate aminotransferase (EC 2.6.1.9) @ Aromatic-amino-acid aminotransferase (EC 2.6.1.57) OR Aspartate aminotransferase (EC 2.6.1.1) @ Aromatic-amino-acid aminotransferase (EC 2.6.1.57) OR Biosynthetic Aromatic amino acid aminotransferase alpha (EC 2.6.1.57) @ Aromatic-amino-acid aminotransferase (EC 2.6.1.57) OR Histidinol-phosphate aminotransferase (EC 2.6.1.9) @ Biosynthetic Aromatic amino acid aminotransferase beta (EC 2.6.1.57) OR Aspartate aminotransferase (EC 2.6.1.1) @ Biosynthetic Aromatic amino acid aminotransferase beta (EC 2.6.1.57) OR Biosynthetic Aromatic amino acid aminotransferase alpha (EC 2.6.1.57) @ Aspartate aminotransferase (EC 2.6.1.1) @ Glutamine-dependent 2-keto-4-methylthiobutyrate transaminase OR Biosynthetic Aromatic amino acid aminotransferase beta (EC 2.6.1.57) @ Histidinol-phosphate aminotransferase (EC 2.6.1.9) OR Aspartate aminotransferase (EC 2.6.1.1) @ Biosynthetic Aromatic amino acid aminotransferase alpha (EC 2.6.1.57) OR Aromatic amino acid aminotransferase gamma (EC 2.6.1.57) @ N-acetyl-L,L-diaminopimelate aminotransferase (EC 2.6.1.-)
2-Oxoglutarate + Pretyrosine <=> L-Glutamate + Prephenate (rxn05036; conditional)
H+ + Prephenate => H2O + CO2 + Phenylpyruvate (rxn01000; conditional)
  requires: Prephenate dehydratase (EC 4.2.1.51) OR Cyclohexadienyl dehydratase (EC 4.2.1.51)(EC 4.2.1.91) OR Chorismate mutase I (EC 5.4.99.5) OR Chorismate mutase I (EC 5.4.99.5) / Prephenate dehydratase (EC 4.2.1.51) / 2-keto-3-deoxy-D-arabino-heptulosonate-7-phosphate synthase I beta (EC 2.5.1.54) OR Chorismate mutase I (EC 5.4.99.5) / Prephenate dehydratase (EC 4.2.1.51) OR Prephenate dehydratase (EC 4.2.1.51) @ Arogenate dehydratase (EC 4.2.1.91)
NAD + Pretyrosine => NADH + CO2 + L-Tyrosine (rxn00525; conditional)
  requires: Arogenate dehydrogenase (EC 1.3.1.43) OR Cyclohexadienyl dehydrogenase (EC 1.3.1.12)(EC 1.3.1.43) OR Cyclohexadienyl dehydrogenase (EC 1.3.1.12)(EC 1.3.1.43) / 5-Enolpyruvylshikimate-3-phosphate synthase (EC 2.5.1.19) OR Cyclohexadienyl dehydrogenase (EC 1.3.1.12)(EC 1.3.1.43) / 3-phosphoshikimate 1-carboxyvinyltransferase (EC 2.5.1.19)
H2O + O2 + L-Tyrosine => NH3 + H2O2 + p-hydroxyphenylpyruvate (rxn00522; conditional)
2-Oxoglutarate + L-Tyrosine <=> L-Glutamate + p-hydroxyphenylpyruvate (rxn00527; conditional)
  requires: Aspartate aminotransferase (EC 2.6.1.1) OR Biosynthetic Aromatic amino acid aminotransferase alpha (EC 2.6.1.57) OR Aromatic amino acid aminotransferase gamma (EC 2.6.1.57) OR Periplasmic aromatic amino acid aminotransferase beta precursor (EC 2.6.1.57) OR Biosynthetic Aromatic amino acid aminotransferase beta (EC 2.6.1.57) OR Aromatic-amino-acid aminotransferase (EC 2.6.1.57) OR tyrosine transaminase (EC 2.6.1.5) OR Histidinol-phosphate aminotransferase (EC 2.6.1.9) OR Biosynthetic Aromatic amino acid aminotransferase alpha (EC 2.6.1.57) @ Aspartate aminotransferase (EC 2.6.1.1) OR Biosynthetic Aromatic amino acid aminotransferase alpha (EC 2.6.1.57) @ Aromatic-amino-acid aminotransferase (EC 2.6.1.57) @ Aspartate aminotransferase (EC 2.6.1.1) OR Histidinol-phosphate aminotransferase (EC 2.6.1.9) @ Aromatic-amino-acid aminotransferase (EC 2.6.1.57) OR Aspartate aminotransferase (EC 2.6.1.1) @ Aromatic-amino-acid aminotransferase (EC 2.6.1.57) OR Biosynthetic Aromatic amino acid aminotransferase alpha (EC 2.6.1.57) @ Aromatic-amino-acid aminotransferase (EC 2.6.1.57) OR Histidinol-phosphate aminotransferase (EC 2.6.1.9) @ Biosynthetic Aromatic amino acid aminotransferase beta (EC 2.6.1.57) OR Aspartate aminotransferase (EC 2.6.1.1) @ Biosynthetic Aromatic amino acid aminotransferase beta (EC 2.6.1.57) OR Biosynthetic Aromatic amino acid aminotransferase alpha (EC 2.6.1.57) @ Aspartate aminotransferase (EC 2.6.1.1) @ Glutamine-dependent 2-keto-4-methylthiobutyrate transaminase OR Biosynthetic Aromatic amino acid aminotransferase beta (EC 2.6.1.57) @ Histidinol-phosphate aminotransferase (EC 2.6.1.9) OR Aspartate aminotransferase (EC 2.6.1.1) @ Biosynthetic Aromatic amino acid aminotransferase alpha (EC 2.6.1.57) OR Aromatic amino acid aminotransferase gamma (EC 2.6.1.57) @ N-acetyl-L,L-diaminopimelate aminotransferase (EC 2.6.1.-)
NADP + Pretyrosine => NADPH + CO2 + L-Tyrosine (rxn00526; conditional)
  requires: Arogenate dehydrogenase (EC 1.3.1.43)
Oxaloacetate + Pretyrosine <=> L-Aspartate + Prephenate (rxn01270; conditional)
  requires: Biosynthetic Aromatic amino acid aminotransferase alpha (EC 2.6.1.57) OR Aromatic amino acid aminotransferase gamma (EC 2.6.1.57) OR Periplasmic aromatic amino acid aminotransferase beta precursor (EC 2.6.1.57) OR Biosynthetic Aromatic amino acid aminotransferase beta (EC 2.6.1.57)
NAD + Prephenate => NADH + CO2 + p-hydroxyphenylpyruvate (rxn01268; conditional)
  requires: Cyclohexadienyl dehydrogenase (EC 1.3.1.12)(EC 1.3.1.43) OR Prephenate and/or arogenate dehydrogenase (unknown specificity) (EC 1.3.1.12)(EC 1.3.1.43) OR Prephenate dehydrogenase (EC 1.3.1.12) OR 3-phosphoshikimate 1-carboxyvinyltransferase (EC 2.5.1.19) OR Chorismate mutase I (EC 5.4.99.5) / Cyclohexadienyl dehydrogenase (EC 1.3.1.12)(EC 1.3.1.43) OR Cyclohexadienyl dehydrogenase (EC 1.3.1.12)(EC 1.3.1.43) / 5-Enolpyruvylshikimate-3-phosphate synthase (EC 2.5.1.19) OR Cyclohexadienyl dehydrogenase (EC 1.3.1.12)(EC 1.3.1.43) / 3-phosphoshikimate 1-carboxyvinyltransferase (EC 2.5.1.19)
H2O + Phosphoenolpyruvate + D-Erythrose4-phosphate => Phosphate + DAHP (rxn01332; conditional)
  requires: 2-keto-3-deoxy-D-arabino-heptulosonate-7-phosphate synthase I alpha (EC 2.5.1.54) AND 2-keto-3-deoxy-D-arabino-heptulosonate-7-phosphate synthase I beta (EC 2.5.1.54) AND 2-keto-3-deoxy-D-arabino-heptulosonate-7-phosphate synthase II (EC 2.5.1.54) AND 2-keto-3-deoxy-D-arabino-heptulosonate-7-phosphate synthase II PhzC (EC 2.5.1.54)
DAHP => Phosphate + 5-Dehydroquinate (rxn02212; conditional)
  requires: 3-dehydroquinate synthase (EC 4.2.3.4)
5-Dehydroquinate => H2O + 3-Dehydroshikimate (rxn02213; conditional)
  requires: 3-dehydroquinate dehydratase I (EC 4.2.1.10) OR 3-dehydroquinate dehydratase II (EC 4.2.1.10) OR 3-dehydroquinate dehydratase (EC 4.2.1.10)
3-Dehydroshikimate => H2O + Protocatechuate (rxn01188; conditional)
  requires: 3-dehydroshikimate dehydratase OR 3-dehydroshikimate dehydratase (EC 4.2.1.118)
NAD + Quinate <=> NADH + H+ + 5-Dehydroquinate (rxn01363; conditional)
  requires: quinate dehydrogenase (EC 1.1.1.24) AND quinate/shikimate dehydrogenase (EC 1.1.1.282) AND Shikimate/quinate 5-dehydrogenase I beta (EC 1.1.1.282)
NADP + Quinate <=> NADPH + H+ + 5-Dehydroquinate (rxn04661; conditional)
  requires: quinate/shikimate dehydrogenase (EC 1.1.1.282) AND Shikimate/quinate 5-dehydrogenase I beta (EC 1.1.1.282)
Pyrroloquinoline-quinone + Quinate => 5-Dehydroquinate + PQQH2 (rxn01364; conditional)
  requires: Quinate/shikimate dehydrogenase [Pyrroloquinoline-quinone] (EC 1.1.99.25) OR Quinate/shikimate dehydrogenase [Pyrroloquinoline-quinone] (EC 1.1.5.8)
ATP + Shikimate => ADP + H+ + 3-phosphoshikimate (rxn01739; conditional)
  requires: Shikimate kinase I (EC 2.7.1.71) OR Shikimate kinase II (EC 2.7.1.71) OR Shikimate kinase III (EC 2.7.1.71)
Phosphoenolpyruvate + 3-phosphoshikimate <=> Phosphate + 5-O--1-Carboxyvinyl-3-phosphoshikimate (rxn02476; conditional)
  requires: 5-Enolpyruvylshikimate-3-phosphate synthase (EC 2.5.1.19) OR Cyclohexadienyl dehydrogenase (EC 1.3.1.12)(EC 1.3.1.43) OR 3-phosphoshikimate 1-carboxyvinyltransferase (EC 2.5.1.19)
5-O--1-Carboxyvinyl-3-phosphoshikimate => Phosphate + Chorismate (rxn01255; conditional)
  requires: Chorismate synthase (EC 4.2.3.5)
NH3 + Chorismate => H2O + Pyruvate + H+ + Anthranilate (rxn00726; conditional)
  requires: Anthranilate synthase, aminase component (EC 4.1.3.27) AND Anthranilate synthase, amidotransferase component (EC 4.1.3.27)
Anthranilate + PRPP => PPi + H+ + N-5-phosphoribosyl-anthranilate (rxn00791; conditional)
  requires: Anthranilate phosphoribosyltransferase (EC 2.4.2.18)
N-5-phosphoribosyl-anthranilate <=> 1-(2-carboxyphenylamino)-1-deoxyribulose 5-phosphate (rxn02508; conditional)
  requires: Phosphoribosylanthranilate isomerase (EC 5.3.1.24)
H+ + 1-(2-carboxyphenylamino)-1-deoxyribulose 5-phosphate => H2O + CO2 + Indoleglycerol phosphate (rxn02507; conditional)
  requires: Indole-3-glycerol phosphate synthase (EC 4.1.1.48)
Indoleglycerol phosphate <=> Glyceraldehyde3-phosphate + indol (rxn01682; conditional)
  requires: Tryptophan synthase beta chain (EC 4.2.1.20) AND Tryptophan synthase alpha chain (EC 4.2.1.20)
L-Serine + indol => H2O + L-Tryptophan (rxn00474; conditional)
  requires: Tryptophan synthase beta chain (EC 4.2.1.20) AND Tryptophan synthase alpha chain (EC 4.2.1.20)
L-Serine + Indoleglycerol phosphate => H2O + L-Tryptophan + Glyceraldehyde3-phosphate (rxn01964; conditional)
  requires: Tryptophan synthase beta chain (EC 4.2.1.20) AND Tryptophan synthase alpha chain (EC 4.2.1.20)
D-fructose-1,6-bisphosphate + 2-Oxopropanal <=> Glyceraldehyde3-phosphate + 6-deoxy-5-ketofructose 1-phosphate (rxn39985; conditional)
  requires: Fructose-bisphosphate aldolase, archaeal class I (EC 4.1.2.13) AND Methylglyoxal--fructose-1,6-bisphosphate transaldolase (EC 2.2.1.11)
L-Aspartate4-semialdehyde + 6-deoxy-5-ketofructose 1-phosphate <=> Hydroxypyruvaldehyde phosphate + 2-Amino-3,7-dideoxy-D-threo-hept-6-ulosonic acid (rxn15748; conditional)
  requires: 2-amino-3,7-dideoxy-D-threo-hept-6-ulosonate synthase (EC 2.2.1.10)
H2O + NAD + 2-Amino-3,7-dideoxy-D-threo-hept-6-ulosonic acid => NADH + NH3 + H+ + 5-Dehydroquinate (rxn15749; conditional)
  requires: 3-dehydroquinate synthase II (EC 1.4.1.24)
NADP + Shikimate <=> NADPH + H+ + 3-Dehydroshikimate (rxn01740; conditional)
  requires: Shikimate 5-dehydrogenase I alpha (EC 1.1.1.25) OR Quinate/shikimate 5-dehydrogenase I delta (EC 1.1.1.25) OR Shikimate/quinate 5-dehydrogenase I beta (EC 1.1.1.282) OR Shikimate 5-dehydrogenase (EC 1.1.1.25) OR Shikimate 5-dehydrogenase I gamma (EC 1.1.1.25) OR shikimate dehydrogenase (EC 1.1.1.25) OR quinate/shikimate dehydrogenase (EC 1.1.1.282)
NAD + Shikimate <=> NADH + H+ + 3-Dehydroshikimate (rxn04662; conditional)
  requires: quinate/shikimate dehydrogenase (EC 1.1.1.282) AND Shikimate/quinate 5-dehydrogenase I beta (EC 1.1.1.282)
Pyrroloquinoline-quinone + Shikimate <=> PQQH2 + 3-Dehydroshikimate (rxn01742; conditional)
  requires: Quinate/shikimate dehydrogenase [Pyrroloquinoline-quinone] (EC 1.1.5.8) OR quinate dehydrogenase (quinone) (EC 1.1.5.8)
H2O + O2 + L-Phenylalanine => NH3 + H2O2 + Phenylpyruvate (rxn00488; conditional)
L-Glutamine + Chorismate => Pyruvate + L-Glutamate + H+ + Anthranilate (rxn00727; conditional)
  requires: Anthranilate synthase, aminase component (EC 4.1.3.27) AND Anthranilate synthase, amidotransferase component (EC 4.1.3.27)
Chorismate => Prephenate (rxn01256; conditional)
  requires: Prephenate dehydratase (EC 4.2.1.51) OR Chorismate mutase III (EC 5.4.99.5) OR Chorismate mutase II (EC 5.4.99.5) OR Chorismate mutase (EC 5.4.99.5) OR Periplasmic chorismate mutase I precursor (EC 5.4.99.5) OR Chorismate mutase I (EC 5.4.99.5) OR Chorismate mutase I (EC 5.4.99.5) / Cyclohexadienyl dehydrogenase (EC 1.3.1.12)(EC 1.3.1.43) OR Chorismate mutase I (EC 5.4.99.5) / Prephenate dehydratase (EC 4.2.1.51) / 2-keto-3-deoxy-D-arabino-heptulosonate-7-phosphate synthase I beta (EC 2.5.1.54) OR Chorismate mutase I (EC 5.4.99.5) / Prephenate dehydratase (EC 4.2.1.51) OR Chorismate mutase I (EC 5.4.99.5) / 2-keto-3-deoxy-D-arabino-heptulosonate-7-phosphate synthase I beta (EC 2.5.1.54) OR 2-keto-3-deoxy-D-arabino-heptulosonate-7-phosphate synthase I beta (EC 2.5.1.54) / Chorismate mutase I (EC 5.4.99.5)
NADP + Prephenate => NADPH + CO2 + p-hydroxyphenylpyruvate (rxn01269; conditional)
  requires: Cyclohexadienyl dehydrogenase (EC 1.3.1.12)(EC 1.3.1.43) OR Prephenate and/or arogenate dehydrogenase (unknown specificity) (EC 1.3.1.12)(EC 1.3.1.43) OR Prephenate dehydrogenase (EC 1.3.1.12)
O2 + L-Phenylalanine + Tetrahydrobiopterin => H2O + L-Tyrosine + Dihydrobiopterin (rxn01315; conditional)
  requires: Phenylalanine-4-hydroxylase (EC 1.14.16.1)

Name of this pathway: Phenylalanine, tyrosine and tryptophan biosynthesis